beta-D-galactosyl-(1<->1')-N-octadecanoylsphing-4-enine + H2O = N-octadecanoylsphing-4-enine + D-galactose
Rhea reaction RHEA:59292

Left side:
- beta-D-galactosyl-(1<->1')-N-octadecanoylsphing-4-enine [β-D-galactosyl-N-octadecanoylsphingosine]: CHEBI:84720; formula C42H81NO8, charge 0; SMILES CCCCCCCCCCCCC/C=C/[C@@H](O)[C@H](CO[C@@H]1O[C@H](CO)[C@H](O)[C@H](O)[C@H]1O)NC(=O)CCCCCCCCCCCCCCCCC
- H2O [water]: CHEBI:15377; formula H2O, charge 0; SMILES O
Right side:
- N-octadecanoylsphing-4-enine [N-octadecanoylsphingosine]: CHEBI:72961; formula C36H71NO3, charge 0; SMILES CCCCCCCCCCCCC/C=C/[C@@H](O)[C@H](CO)NC(=O)CCCCCCCCCCCCCCCCC
- D-galactose [D-galactopyranose]: CHEBI:4139; formula C6H12O6, charge 0; SMILES OC[C@H]1OC(O)[C@H](O)[C@@H](O)[C@H]1O
Reaction SMILES (left to right): CCCCCCCCCCCCC/C=C/[C@@H](O)[C@H](CO[C@@H]1O[C@H](CO)[C@H](O)[C@H](O)[C@H]1O)NC(=O)CCCCCCCCCCCCCCCCC.[H]O[H]>>CCCCCCCCCCCCC/C=C/[C@@H](O)[C@H](CO)NC(=O)CCCCCCCCCCCCCCCCC.OC[C@H]1OC(O)[C@H](O)[C@@H](O)[C@H]1O
Status: approved, chemically balanced.

Enzymes curated in Swiss-Prot (3 proteins, 3 organisms):
- Homo sapiens (Human): GBA3, Cytosolic beta-glucosidase (Q9H227; physiological direction left-to-right; experimental; PMID:17595169)
- Cavia porcellus (Guinea pig): Gba3, Cytosolic beta-glucosidase (P97265; physiological direction left-to-right; by similarity)
- Pongo abelii (Sumatran orangutan) (Pongo pygmaeus abelii): GBA3, Cytosolic beta-glucosidase (Q5RF65; physiological direction left-to-right; by similarity)

Literature: PMID:17595169
